PpGpp biosynthesis in Mycoplasmoides genitalium (strain ATCC 33530 / DSM 19775 / NCTC 10195 / G37) (Mycoplasma genitalium)

Class: Purine metabolism

Sub-pathway: ppGpp from GDP
Step 1 of 1: Probable guanosine-3',5'-bis(diphosphate) 3'-pyrophosphohydrolase, gene spoT (MG278), UniProt P47520, EC 3.1.7.2
  guanosine 3',5'-bis(diphosphate) + H2O = GDP + diphosphate + H(+) [RHEA:14253]
  Cofactors: Mn(2+)
  Function: In eubacteria ppGpp (guanosine 3'-diphosphate 5'-diphosphate) is a mediator of the stringent response that coordinates a variety of cellular activities in response to changes in nutritional abundance. This enzyme catalyzes the degradation of ppGpp into GDP. It may also be capable of catalyzing the synthesis of ppGpp (By similarity).
